Target: DLG3
Organism: Homo sapiens
Identifier: Q92796
Protein name: MAGUK scaffold protein DLG3

Regulation collected from pathway and interaction resources:
- ERBB4 (Receptor tyrosine-protein kinase erbB-4) acts on DLG3 [HPRD, MPPI, PhosphoPoint, SPIKE; PMID 10725395, 12175853, 17145710]
- GRIN2A (Glutamate receptor ionotropic, NMDA 2A) activates DLG3 [CA1, Cui2007, HINT, HPRD, Lit-BM-17, Wang; PMID 11937501, 9278515, 12070168]
- MAPK12 (Mitogen-activated protein kinase 12) acts on DLG3 [HPRD, PhosphoPoint; PMID 16637659]
- NBEA (Neurobeachin) activates DLG3 [SIGNOR; PMID 23277425]
- PTK2B (Protein-tyrosine kinase 2-beta) acts on DLG3 [HPRD, PhosphoPoint; PMID 12576483]
- Signalling regulators without a cited paper, each acts on DLG3: CSNK2B [PhosphoSite]
- AR (Androgen receptor) regulates transcription of DLG3 [HTRIdb; PMID 20610535]
- Phosphorylation at Ser295 by CSNK2A1 [PhosphoSite]; CSNK2B [PhosphoSite]
- Binding partners, no direction known: ABCA1 [HPRD, SPIKE; PMID 16192271, 17145710]; DLG4 [HPRD, Lit-BM-17; PMID 10026200]; ERBB2 [CA1, Cui2007, Wang; PMID 10725395]; EXOC4 [HPRD, Lit-BM-17; PMID 12738960]; GRIN2B [HINT, HPRD, Lit-BM-17; PMID 11937501, 9278515, 8780649, 11997254, 12738960]; GRIN2C [HINT, HPRD; PMID 11937501, 30126976]; LRP2 [HPRD, SPIKE; PMID 12713445, 16713569]; SYNGAP1 [HPRD, Lit-BM-17; PMID 9581761]

Intercellular roles and location: ecm, extracellular, intracellular, tight junction
NetPath pathways: Epidermal growth factor receptor (EGFR); Fibroblast growth factor-1 (FGF1)